# ZNF398 (zinc finger protein 398)

Organism: Homo sapiens
Source: HTRIdb
Content: experimentally verified transcription factor binding to human genes, grouped by technique and paper

Chromatin Immunoprecipitation, PMID 19340300 (1):
- CDKN2A (cyclin dependent kinase inhibitor 2A)
